Pathway figure: Schematic representation of low temperature signal transduction
Paper: Consensus by Democracy. Using Meta-Analyses of Microarray and Genomic Data to Model the Cold Acclimation Signaling Pathway in Arabidopsis. Catherine Benedict, et al. Plant Physiol. 2006 Aug;141(4):1219-1232. PMC1533918, F5
Text mining of the figure suggests these Homo sapiens genes: CEBPZ, ICE1, RBPJ

Caption: Schematic representation of low temperature signal transduction. Solid arrows represent connections with at least two pieces of bioinformatic support (triangular arrowhead represents gene activation, flattened arrowhead represents gene repression). Dashed arrows represent regulatory connections with experimental/bioinformatic support but accomplished by unknown (and possibly posttranscriptional) mechanisms. Boxes represent cis-elements within the 500 bp promoters of the genes listed (ICE1, AT3G26744; ZAT12, AT5G59820; HOS9, AT2G01500; CBF2, AT4G25470; NAC072, AT4G27410; CBF1, AT4G25490; and CBF3, AT4G25480) and are color coded according to cis-element identity (red box, ICEr3; orange box, ICEr4; blue box, DRE; green box, ICEr1; purple box, I HOS9r1; and yellow box, EP2). Protein phosphorylation events, where known, are indicated by circles containing “P” attached to the protein TFs. Unknown types of posttranslational modification are indicated by circles containing “?” attached to the protein TFs. The ICEr4 element present in the CBF3 promoter contains the CCACGT core, but lacks an “H” in the first position.
